Regulated entity: FIG4
Type: protein
Organism: Homo sapiens
Identifier: Q92562
Protein name: Polyphosphoinositide phosphatase

Curated causal relations that act on it:
1. VAC14 (Protein VAC14 homolog) stabilizes FIG4 by binding.
  Evidence (PMID 20630877; Chlorocebus aethiops, COS-7 cell): Our data indentify a novel regulatory mechanism whereby ArPIKfyve enhances Sac3 abundance by attenuating Sac3 proteasome-dependent degradation and suggest that a failure of this mechanism could be the primary molecular defect in the pathogenesis of CMT4J. our data are consistent with the notion that when associated with ArPIKfyve, Sac3 is stabilized and protected from degradation, whereas in the absence of associated ArPIKfyve, Sac3 remains unfolded and, hence, prone to rapid destruction.